Relations of Homo sapiens CD244 in Comparative Toxicogenomics Database, through Pathway Commons
This database curates links between chemicals and genes. Its gene-to-gene pairs are inferred by rule, often only because both genes are linked to the same chemical, so the cited papers may not show a direct effect.

CD244 is affected by (+)-catechin [PMID 24763279]; 8-Br-cAMP [PMID 22079614]; CGP 52608 [PMID 28238834]; S-(1,2-dichlorovinyl)-L-cysteine [PMID 35811015]; aflatoxin B1 [PMID 27153756, 30157460]; all-trans-retinoic acid [PMID 33167477]; benzo[a]pyrene [PMID 27901495]; bisphenol A [PMID 31601247]; cisplatin [PMID 27594783]; fulvestrant [PMID 31601247]; lipopolysaccharide [PMID 35811015]; nickel atom [PMID 23195993]; ozone [PMID 35430440]; polychlorobiphenyl [PMID 21334430]; valproic acid [PMID 29154799].
CD244 is in a complex with RORA.